Regulon: FadR regulon
Species: Shewanella baltica OS155
Database: RegPrecise 3
Biological process: Fatty acid degradation
Effector: Palmitoyl-CoA; Oleoyl-CoA
Regulator family: GntR/Others
Regulator locus tag: Sbal_1778
Regulog: FadR - Shewanellaceae
Regulator type: Transcription factor
Regulation mode: repressor (activator)
Size: 7 genes in 6 operons
Method: comparative genomics reconstruction; positions are relative to the first gene's start codon

Regulated operons:
- SO4716. Site: AACTGGCCAGACCTGTT at -93 (score 5.3). Genes: SO4716 (Sbal_0085): Acetyltransferase, GNAT family.
- fadI-fadJ. Site: TAATGGTCAGACCTGTT at -114 (score 5.2). Genes: fadI (Sbal_2761): FadI component of anaerobic fatty acid oxidation complex; fadJ (Sbal_2760): FadJ component of anaerobic fatty acid oxidation complex.
- fadL. Sites: ATCTGGCCAGACCATTC at -211 (score 4.8); ATCTGGTCGGACTTGTT at -129 (score 5.1). Genes: fadL (Sbal_2771): Long-chain fatty acid transport protein.
- SO0572. Site: TTCTGGACTGACCAGTA at -29 (score 4.5). Genes: SO0572 (Sbal_0533): Enoyl-CoA hydratase (EC 4.2.1.17).
- fadR. Site: CTCTGGTATGATCAGTG at -53 (score 3.4). Genes: fadR (Sbal_1778): Transcriptional regulator for fatty acid degradation FadR, GntR family.
- fadE. Site: CACAGGTCTGACCACAA at -94 (score 4.2). Genes: fadE (Sbal_2306): Acyl-CoA dehydrogenase, short-chain specific (EC 1.3.99.2).
